Caption: In untreated rats, DOR activation in the VTA causes a postsynaptic decrease in GABAAR signalling that is probably mediated by PKC. In stressed rats, while some VTA neurons show this postsynaptic inhibition, in other neurons a different signalling pathway becomes active: DOR activation now increases GABAAR signalling through a PI3K-Akt pathway that probably causes the insertion of new GABAARs into the synapse. In ethanol-consuming rats a different DOR effect is dominant: presynaptic inhibition of neurotransmitter release. While in ethanol-consuming rats it appears that the GABA inputs to all VTA neurons develop this DOR-mediated inhibition of GABA release (), different subsets of VTA neurons express either the postsynaptic DOR augmentation or inhibition of GABAAR-mediated currents.
Paper: A novel δ opioid receptor-mediated enhancement of GABAA receptor function induced by stress in ventral tegmental area neurons. Elyssa B Margolis, et al. J Physiol. 2011 Sep 1;589(Pt 17):4229-4242. PMC3180580, Figure 8
Pathway figure: Novel D opioid receptor-mediated enhancement of GABAA receptor function induced by stress in ventral tegmental area neurons
